Reaction: N-acetyl-alpha-D-glucosamine 1-phosphate [side 1] + H(+) [side 1] + ADP [side 1] + phosphate [side 1] = N-acetyl-alpha-D-glucosamine 1-phosphate [side 2] + ATP [side 1] + H2O [side 1]
Mass and charge balanced. Transport between compartments.
Compounds:
- N-acetyl-alpha-D-glucosamine 1-phosphate (MNXM1105798; chebi:57776), C8H14NO9P, charge -2, SMILES CC(=O)N[C@H]1[C@@H](OP(=O)([O-])[O-])O[C@H](CO)[C@@H](O)[C@@H]1O
- H(+) (MNXM1; mnx:PROTON), H, charge 1, SMILES [H+]
- ADP (MNXM40333; chebi:456216), C10H12N5O10P2, charge -3, SMILES NC1=NC=NC2=C1N=CN2[C@@H]1O[C@H](COP(=O)([O-])OP(=O)([O-])[O-])[C@@H](O)[C@H]1O
- phosphate (MNXM9; chebi:43474), HO4P, charge -2, SMILES [H]OP(=O)([O-])[O-]
- ATP (MNXM3; chebi:30616), C10H12N5O13P3, charge -4, SMILES NC1=NC=NC2=C1N=CN2[C@@H]1O[C@H](COP(=O)([O-])OP(=O)([O-])OP(=O)([O-])[O-])[C@@H](O)[C@H]1O
- H2O (WATER; mnx:WATER), H2O, charge 0, SMILES [H]O[H]

The same reaction in each source database:
- ModelSEED: H2O [inside] + ATP [inside] + N-Acetyl-alpha-D-glucosamine 1-phosphate [outside] = ADP [inside] + Phosphate [inside] + H+ [inside] + N-Acetyl-alpha-D-glucosamine 1-phosphate [inside]

Names: monosaccharide-transporting ATPase; 3.6.3.17-RXN.ce.metaexp.N-ACETYL-D-GLUCOSAMINE-1-P_N-ACETYL-D-GLUCOSAMINE-1-P; ATP phosphohydrolase (monosaccharide-importing)
EC numbers: 3.6.3.17 (Transferred entry: 7.5.2.8)
Source identifiers: ModelSEED rxn18469
MetaNetX MNXR174789
